L-proline biosynthesis in Frankia casuarinae (strain DSM 45818 / CECT 9043 / HFP020203 / CcI3)

Class: Amino-acid biosynthesis

Sub-pathway: L-glutamate 5-semialdehyde from L-glutamate
Step 1 of 2: Glutamate 5-kinase, gene proB (Francci3_1223), UniProt Q2JDP1, EC 2.7.2.11
  L-glutamate + ATP = L-glutamyl 5-phosphate + ADP [RHEA:14877]
  Location: Cytoplasm
  Function: Catalyzes the transfer of a phosphate group to glutamate to form L-glutamate 5-phosphate.
  Evidence for the pathway: by sequence model
Step 2 of 2: Gamma-glutamyl phosphate reductase, gene proA (Francci3_1227), UniProt Q2JDN7, EC 1.2.1.41
  L-glutamate 5-semialdehyde + phosphate + NADP(+) = L-glutamyl 5-phosphate + NADPH + H(+) [RHEA:19541]
  Location: Cytoplasm
  Function: Catalyzes the NADPH-dependent reduction of L-glutamate 5-phosphate into L-glutamate 5-semialdehyde and phosphate. The product spontaneously undergoes cyclization to form 1-pyrroline-5-carboxylate.
  Evidence for the pathway: by sequence model
